Regulator: NPY
Type: protein
Organism: Homo sapiens
Identifier: P01303
Protein name: Pro-neuropeptide Y

Targets:
1. NPY down-regulates Food intake (phenotype) (indirect). PMID 10195157
2. NPY up-regulates NPY1R by binding. PMID 9549761
3. NPY up-regulates NPY2R by binding. PMID 9549761
4. NPY up-regulates NPY4R by binding. PMID 7592911
5. NPY up-regulates NPY5R by binding. PMID 11825645